Pathway figure: Targeting Bcl3/NFKB p50 Pathway for Neuroinflammation Attenuation and RGCs Protection in Retinal Ischemia/Reperfusion Injury
Paper: Targeting Bcl3/NF-κB p50 Pathway for Neuroinflammation Attenuation and RGCs Protection in Retinal Ischemia/Reperfusion Injury. Meini Chen, et al. Invest Ophthalmol Vis Sci. 2025 Sep;66(12). PMC12489864, F10
Text mining of the figure suggests these Homo sapiens genes: BCL3, NLRP3, GSDMD, BAX

Caption: RSV and JS-6 mitigates retinal inflammation, as well as pyroptosis and apoptosis of retinal ganglion cells in the ischemia-reperfusion-injured retina via inhibiting Bcl3/ NF-κB p50 signaling pathway
